Organism: Halalkalibacterium halodurans (strain ATCC BAA-125 / DSM 18197 / FERM 7344 / JCM 9153 / C-125) (Bacillus halodurans)

Sub-pathway: (S)-dihydroorotate from bicarbonate
Step 1 of 3: Carbamoyl phosphate synthase pyrimidine-specific small chain, gene pyrAA (BH2537), UniProt Q9K9V8, EC 6.3.5.5
  hydrogencarbonate + L-glutamine + 2 ATP + H2O = carbamoyl phosphate + L-glutamate + 2 ADP + phosphate + 2 H(+) [RHEA:18633]
  L-glutamine + H2O = L-glutamate + NH4(+) [RHEA:15889]
  Function: Small subunit of the glutamine-dependent carbamoyl phosphate synthetase (CPSase). CPSase catalyzes the formation of carbamoyl phosphate from the ammonia moiety of glutamine, carbonate, and phosphate donated by ATP, constituting the first step of the biosynthetic pathway leading to pyrimidine nucleotides. The small subunit (glutamine amidotransferase) binds and cleaves glutamine to supply the large subunit with the substrate ammonia.
  Evidence for the pathway: by sequence model
Step 1 of 3: Carbamoyl phosphate synthase pyrimidine-specific large chain, gene pyrAB (BH2536), UniProt Q9K9V9, EC 6.3.4.16, 6.3.5.5
  hydrogencarbonate + L-glutamine + 2 ATP + H2O = carbamoyl phosphate + L-glutamate + 2 ADP + phosphate + 2 H(+) [RHEA:18633]
  hydrogencarbonate + NH4(+) + 2 ATP = carbamoyl phosphate + 2 ADP + phosphate + 2 H(+) [RHEA:18029]
  Cofactors: Mg(2+), Mn(2+)
  Evidence for the pathway: by sequence model
Step 2 of 3: Aspartate carbamoyltransferase catalytic subunit, gene pyrB (BH2539), UniProt Q9K9V6, EC 2.1.3.2
  carbamoyl phosphate + L-aspartate = N-carbamoyl-L-aspartate + phosphate + H(+) [RHEA:20013]
  Evidence for the pathway: by sequence model
Step 3 of 3: Dihydroorotase, gene pyrC (BH2538), UniProt Q9K9V7, EC 3.5.2.3
  (S)-dihydroorotate + H2O = N-carbamoyl-L-aspartate + H(+) [RHEA:24296]
  Cofactors: Zn(2+)
  Function: Catalyzes the reversible cyclization of carbamoyl aspartate to dihydroorotate.
  Evidence for the pathway: by sequence model

Sub-pathway: orotate from (S)-dihydroorotate (NAD(+) route)
Step 1 of 1: Dihydroorotate dehydrogenase B (NAD(+)), catalytic subunit, gene pyrD (BH2534), UniProt Q9K9W1, EC 1.3.1.14
  (S)-dihydroorotate + NAD(+) = orotate + NADH + H(+) [RHEA:13513]
  Cofactors: FMN
  Location: Cytoplasm
Step 1 of 1: Dihydroorotate dehydrogenase B (NAD(+)), electron transfer subunit, gene pyrK (BH2535), UniProt Q9K9W0
  Cofactors: [2Fe-2S] cluster, FAD
  Function: Responsible for channeling the electrons from the oxidation of dihydroorotate from the FMN redox center in the PyrD type B subunit to the ultimate electron acceptor NAD(+).
  Evidence for the pathway: by sequence model

Sub-pathway: UMP from orotate
Step 1 of 2: Orotate phosphoribosyltransferase, gene pyrE (BH2532), UniProt Q9K9W3, EC 2.4.2.10
  orotidine 5'-phosphate + diphosphate = orotate + 5-phospho-alpha-D-ribose 1-diphosphate [RHEA:10380]
  Cofactors: Mg(2+)
  Function: Catalyzes the transfer of a ribosyl phosphate group from 5-phosphoribose 1-diphosphate to orotate, leading to the formation of orotidine monophosphate (OMP).
  Evidence for the pathway: by sequence model
Step 2 of 2: Orotidine 5'-phosphate decarboxylase, gene pyrF (BH2533), UniProt Q9K9W2, EC 4.1.1.23
  orotidine 5'-phosphate + H(+) = UMP + CO2 [RHEA:11596]
  Function: Catalyzes the decarboxylation of orotidine 5'-monophosphate (OMP) to uridine 5'-monophosphate (UMP).
  Evidence for the pathway: by sequence model

Pathway: UMP biosynthesis via de novo pathway (pyrimidine metabolism) in Halalkalibacterium halodurans (strain ATCC BAA-125 / DSM 18197 / FERM 7344 / JCM 9153 / C-125) (Bacillus halodurans).
